GRHL3: innate immunity interactions
Curated in InnateDB. Organism: Homo sapiens.

- DLX3 interacts with GRHL3 (physical association; GRHL3 dna). chromatin immunoprecipitation assay, epidermal cell, foreskin keratinocyte cell line, PMID 28186503